MNXR169773: reaction in the MetaNetX namespace

Reaction: an L-N-hydroxypolyhomomethionine (MNXM1088847) + reduced [NADPH--hemoprotein reductase] (MNXM1090405) + O2 (MNXM735438) = an L-N,N-dihydroxypolyhomomethionine (MNXM1088848) + oxidized [NADPH--hemoprotein reductase] (MNXM1090406) + H2O (WATER)
Not balanced or not checked.
Compounds:
- an L-N-hydroxypolyhomomethionine (MNXM1088847; rheaP:13112)
- reduced [NADPH--hemoprotein reductase] (MNXM1090405; rheaG:11964)
- O2 (MNXM735438; chebi:15379), O2, charge 0, SMILES O=O
- an L-N,N-dihydroxypolyhomomethionine (MNXM1088848; rheaP:13113)
- oxidized [NADPH--hemoprotein reductase] (MNXM1090406; rheaG:11965)
- H2O (WATER; mnx:WATER), H2O, charge 0, SMILES [H]O[H]

The same reaction in each source database:
- Rhea 51976: an L-N-hydroxypolyhomomethionine + reduced [NADPH--hemoprotein reductase] + O2 = an L-N,N-dihydroxypolyhomomethionine + oxidized [NADPH--hemoprotein reductase] + H2O + H(+)
